# small nucleolar RNA SNORD116
KEGG ortholog K27135
Symbol: SNORD116

Functional classification:
* KEGG Orthology (KO) > Brite Hierarchies > Protein families: genetic information processing > Ribosome biogenesis
* KEGG Orthology (KO) > Brite Hierarchies > RNA family > Non-coding RNAs
* Ribosome biogenesis > Related small nucleolar RNAs > Box C/D snoRNAs > SnoRNAs act as guides for 2'-O-ribose methylation
* Non-coding RNAs > Small nucleolar RNA

Genes in model organisms:
* Homo sapiens (human): SNORD116-1, SNORD116-2, SNORD116-3, SNORD116-4, SNORD116-5, SNORD116-6, SNORD116-7, SNORD116-8, SNORD116-9, SNORD116-10, SNORD116-11, SNORD116-12, SNORD116-13, SNORD116-14, SNORD116-15, SNORD116-16, SNORD116-17, SNORD116-18, SNORD116-20, SNORD116-21, SNORD116-22, SNORD116-23, SNORD116-24, SNORD116-25, SNORD116-26, SNORD116-27, SNORD116-28, SNORD116-29, SNORD116-30, 124903255, 124904778, SNORD116-19
* Mus musculus (house mouse): Gm25157, Gm22941, Gm22258, Gm23862, Gm22285, Gm24153, Gm24609, Gm25155, Gm25816, Gm22417, Gm26270, Gm23265, Gm24760, Gm25350, Gm22128, Gm26246, Gm25597, Gm26201, Gm22812, Gm26433, Snord116l17, Snord116l16, Snord116l15, Snord116l13, Snord116l10, Snord116l11, Snord116l14, Gm25074, Gm23953, Gm26332, Gm22863, Gm24618, Gm25474, Gm22047, Gm23619, Gm26502, Gm23313, Gm23446, Gm25944, Gm23767, Gm22631, Gm23141, Gm22131, Gm23089, Gm24711, Gm26188, Gm24518, Gm22776, Gm26365, Gm25615, Snord116l12, Gm26097, Gm26032, Gm22046, Gm25471, Gm25210, Gm23047, Gm24264, Gm22584, Gm22851, Gm26504, Snord116l1, Snord116l2
* Rattus norvegicus (rat): Snord116l1, 120100305, 120100306, 120100307, 120100308, 120100310, 120100312, 120100313, 120100314, 120100315, 120100316, 120100317, 120100318, 120100319, 120100320, 120100321, 120100323, 120100324, 120100325, 120100326, 120100327, 120100329, 120100330, 120100331, 120100332, 120100333, 120100335, 120100336, 120100337, 134485396, 134485397, 134485398, 134485399, 134485400, 134485401, 134485402, 134485403, 134485404, 134485405, 134485406, 134485407, 134485408, 134485409, 134485410, 134485411, 134485412, 134485413, 134485414, 134485415, 134485416, 134485417, 134485418, 134485419, 134485420, 134485421, 134485422, 134485423, 134485424, 134485425, 134485426, 134485427, 134485428, 134485429, 134485430, 134485431, 134485432, 134485433, 134485434, 134485435, 134485436, 134485437, 134485438, 134485439, 134485440, 134485441, 134485442, 134485443, 134485444, 134485445, 134485446, 134485447, 134485448, 134485449, 134485450, 134485451, 134485452, 134485453, 134485454, 134485455, 134485456, 134485457, 134485458, 134485460, 134485461, 134485462, 134485463, 134485464, 134485465, 134485466, 134485467, 134485468, 134485469, 134485470, 134485471, 134485472, 134485473, 134485474, 134485475, 134485476, 134485477, 134485478, 134485479, 134485480, 134485481, 134485482, 134485483, 134485484, 134485485, 134485486, 134485487, 134485488, 134485489, 134485490, 134485491, 134485492, 134485493, 134485494, 134485495, 134485496, 134485497, 134485498, 134485499, 134485500, 134485501, 134485502, 134485503, 134485504, 134485505, 134485506, 134485507, 134485508, 134485509, 134485510, 134485511, 134485512, 134485513, 134485514, 134485515, 134485516, 134485517, 134485518, 134485519, 134485520, 134485521, 134485522, 134485523, 134485524, 134485525, 134485526, 134485527, 134485528, 134485529, 134485530, 134485531, 134485532, 134485533, 134485534, 134485535, 134485536, 134485537, 134485538

References:
* Dieci G et al. Eukaryotic snoRNAs: a paradigm for gene expression flexibility. Genomics 94:83-8 (2009) PMID:19446021
* Salles J et al. What can we learn from PWS and SNORD116 genes about the pathophysiology of addictive disorders? Mol Psychiatry 26:51-59 (2021) PMID:33082508
